Receptor: Gabra6
Organism: Mus musculus
Protein name: Gamma-aminobutyric acid receptor subunit alpha-6

Ligands in cell-cell communication lists:
1. Allopregnanolone: listed by MEBOCOST; metabolite receptor
2. GABA (made or released through Gad1+Gad2+Slc32a1): listed by NeuronChatDB; Neurotransmitter
3. Nptn (Neuroplastin): listed by NicheNet v1; predicted
4. Tetrahydrodeoxycorticosterone: listed by MEBOCOST; metabolite receptor
5. Zinc: listed by MEBOCOST; metabolite receptor
6. gamma-Aminobutyric acid: listed by MEBOCOST; metabolite receptor